Caption: Activation of SV2B inhibits matrix-stiffness-induced tumorigenesis and EMT in glioma via the FAK/PI3K/AKT signaling pathway
Paper: Activation of SV2B Inhibits Matrix-Stiffness-Induced Tumorigenesis and EMT in Glioma via FAK/PI3K/AKT Signaling Pathway. Dengzhen Ma, et al. Oncol Ther. 2026 Mar;14(1). PMC12992746, F8
Pathway figure: Activation of SV2B Inhibits Matrix-Stiffness-Induced Tumorigenesis and EMT in Glioma via FAK/PI3K/AKT Signaling Pathway
